semaphorin
Organism: Homo sapiens
Source: ICELLNET, functional category of intercellular communication
Parent category: receptor

Members (17):
- CD72, DCBLD2, ERBB2, KDR, MET, NRP1, NRP2, PLXNA1, PLXNA2, PLXNA3, PLXNA4, PLXNB1, PLXNB2, PLXNB3, PLXNC1, PLXND1, PTPRC